Enzyme class EC 1.1.2.-: Oxidoreductases > Acting on the CH-OH group of donors > With a cytochrome as acceptor

Members:

- EC 1.1.2.1: Transferred entry: 1.1.5.3 (glycerol-3-phosphate dehydrogenase)
- EC 1.1.2.2: mannitol dehydrogenase (cytochrome). D-mannitol + 2 Fe(III)-[cytochrome c] = D-fructose + 2 Fe(II)-[cytochrome c] + 2 H(+)
- EC 1.1.2.3: L-lactate dehydrogenase (cytochrome). (S)-lactate + 2 Fe(III)-[cytochrome c] = 2 Fe(II)-[cytochrome c] + pyruvate + 2 H(+)
- EC 1.1.2.4: D-lactate dehydrogenase (cytochrome). (R)-lactate + 2 Fe(III)-[cytochrome c] = 2 Fe(II)-[cytochrome c] + pyruvate + 2 H(+)
- EC 1.1.2.5: D-lactate dehydrogenase (cytochrome c-553). 2 Fe(III)-[cytochrome c553] + (R)-lactate = 2 Fe(II)-[cytochrome c553] + pyruvate + 2 H(+)
- EC 1.1.2.6: polyvinyl alcohol dehydrogenase (cytochrome). a polyvinyl alcohol + 2n Fe(III)-[cytochrome c] = an oxidized polyvinyl alcohol + 2n Fe(II)-[cytochrome c] + 2n H(+)
- EC 1.1.2.7: methanol dehydrogenase (cytochrome c). 2 Fe(III)-[cytochrome cL] + a primary alcohol = 2 Fe(II)-[cytochrome cL] + an aldehyde + 2 H(+)
- EC 1.1.2.8: alcohol dehydrogenase (cytochrome c). a primary alcohol + 2 Fe(III)-[cytochrome c] = an aldehyde + 2 Fe(II)-[cytochrome c] + 2 H(+)
- EC 1.1.2.9: 1-butanol dehydrogenase (cytochrome c). butan-1-ol + 2 Fe(III)-[cytochrome c] = butanal + 2 Fe(II)-[cytochrome c] + 2 H(+)
- EC 1.1.2.10: lanthanide-dependent methanol dehydrogenase. 2 Fe(III)-[cytochrome cL] + methanol = 2 Fe(II)-[cytochrome cL] + formaldehyde + 2 H(+)
- EC 1.1.2.11: glucoside 3-dehydrogenase (cytochrome c). a D-glucoside + 2 Fe(III)-[cytochrome c] = a 3-dehydro-D-glucoside + 2 Fe(II)-[cytochrome c] + 2 H(+)
